Pathway: coenzyme F420 biosynthesis
Organism: Chloroflexus aurantiacus (strain ATCC 29364 / DSM 637 / Y-400-fl)

Class: Cofactor biosynthesis

Member: Phosphoenolpyruvate guanylyltransferase, gene fbiD (Chy400_0217), UniProt B9LHE7, EC 2.7.7.105
  phosphoenolpyruvate + GTP + H(+) = enolpyruvoyl-2-diphospho-5'-guanosine + diphosphate [RHEA:30519]
  Evidence for the pathway: by sequence model
